Caption: . A working model of the effects of environmental factors on p53 expression and enhancement of virus replication.
Paper: Respiratory Syncytial Virus Matrix Protein Induces Lung Epithelial Cell Cycle Arrest through a p53 Dependent Pathway. Tao Bian, et al. PLoS One. 2012;7(5):e38052. PMC3360651, F6
Pathway figure: Respiratory Syncytial Virus Matrix Protein Induces Lung Epithelial Cell Cycle Arrest through a p53 Dependent Pathway
